Emid1 (MGI:MGI:2155091)
Organism: Mus musculus
Type: Gene Ontology causal activity model

Annotated activities:
- Emid1 has protein binding; input Col26a1 [physical interaction: PMID 12221002]
- Emid1 has protein binding; input Emid1 [physical interaction: PMID 12221002]
Other statements:
- Emid1 (located in Golgi apparatus) [direct assay: PMID 12221002]
- Emid1 (located in endoplasmic reticulum) [direct assay: PMID 12221002]
- Emid1 (located in extracellular matrix) [direct assay: PMID 12221002]